Transition state regulators

Organism: Bacillus subtilis 168
Source: SubtiWiki functional category

Genes and their functions:
- abh (BSU_14480): regulation of gene expression during the transition from growth to stationary phase
   product: transcriptional regulator
- abrB (BSU_00370): regulation of gene expression during the transition from growth to stationary phase
   product: transcriptional regulator
   effectors: interaction with abbA results in inactivation of AbrB [PMID 18840696]
   modification: phosphorylated on Ser-86 [PMID 20509597] by prkC, prkD, and yabT results in loss of DNA-binding activity [PMID 24731262]
- salA (BSU_01540): control of alkaline protease expression
   product: MRP family regulator
   reaction: transcription repression of scoC expression 26094643
   modification: ptkA-dependent phosphorylation at Tyr-327 results in better binding of the target promoter [PMID 26094643]
- scoC (BSU_09990): transition state regulator
   product: transcriptional repressor (MarR family)
   effectors: activity is inhibited in an unknown way by prkA (possibly phosphorylation) [PMID 25983726]; DNA binding is affected by dnmA-mediated DNA methylation [PMID 32324221]
   modification: phosphorylated on Arg-3 [PMID 22517742]
- sinI (BSU_24600): control of biofilm formation
   product: antagonist of sinR
- sinR (BSU_24610): control of biofilm formation
   product: transcriptional regulator (Xre family)
   reaction: transcription regulator of biofilm genes, acts as a true repressor of the tapA-sipW-tasA operon and as an anti-activator (prevents binding of the activator protein remA) of the epsA-epsB-epsC-epsD-epsE-epsF-epsG-epsH-epsI-epsJ-epsK-epsL-epsM-epsN-epsO operon [PMID 23646920]
   effectors: sinI and slrA are antagonists to sinR [PMID 19788541]; slrR is an antagonist of sinR, but also acts as cofactor for sinR resulting in binding to sites within the fliE and fliI open reading frames and to premature stopp of transcription elongation [PMID 39869797, 20351052]
- slrA (BSU_38229): control of motility and biofilm formation
   product: antagonist of sinR and slrR
   reaction: binding of sinR resulting in induction of sinR-repressed genes and operons [PMID 19788541]
   effectors: slrR inhibits activity of slrA (i. e. binding to sinR) [PMID 19788541]
- slrR (BSU_34380): regulation of initiation of biofilm formation and of autolysis
   product: transcriptional regulator (Xre family), slrA antagonist
   reaction: slrR binds to and inhibits the activity of slrA, slrA indirectly stimulates the synthesis of slrR by interacting with sinR; slrR can bind to sinR and sinR directly represses the transcription of slrR; slrR indirectly derepresses its own gene. The heterocomplex of slrR-sinR binds within the fliE and fliI open reading frames to prevent transcription elongation [PMID 40187681, 19788541, 20923420, 20351052]; repression of transcription of  lytA-lytB-lytC and lytF [PMID 20351052]; autocleavage [PMID 20923420]
   effectors: interaction with sinR triggers binding of SlrR to the promoters of lytA-lytB-lytC and lytF, resulting in their repression [PMID 20351052]
   modification: subject to self-cleavage via a LexA-like autopeptidase, this involves clpC and requires degU [PMID 26819068, 20923420]

Parent categories: Information processing > Regulation of gene expression
